# BOS complex, NOMO3 variant
Organism: Homo sapiens
Complex Portal accession: CPX-8023
Also called: Back of Sec61 complex; Nicalin-TMEM147-NOMO complex

Mediates insertion of transmembrane regions of multi-spanning membrane proteins into the endoplasmic reticulum (ER) membrane. Acts as part of an ER translocon that functions co-translationally with the SEC61 channel-forming translocon complex during biogenesis of multi-pass membrane proteins, along with the PAT intramembrane chaperone complex (CPX-7020) and the GEL multi-spanning membrane protein insertion complex (CPX-5606). The multipass translocon co-assembles on ribosomes containing the SEC61 and TRAP complexes, when two transmembrane domains of a multi-pass protein have been membrane inserted and the third is inside the ribosome exit tunnel which displaces the OST oligosaccharyl transferase complex (CPX-5621/CPX-5622)

Gene Ontology: multi-pass translocon complex (GO:0160064); endoplasmic reticulum membrane (GO:0005789); multi-pass transmembrane protein insertion into ER membrane (GO:0160063)

Components:
1. NOMO3 (BOS complex subunit NOMO3, UniProt P69849)
2. NCLN (BOS complex subunit NCLN, UniProt Q969V3)
3. TMEM147 (BOS complex subunit TMEM147, UniProt Q9BVK8)

Evidence: biological system reconstruction evidence based on inference from background scientific knowledge used in manual assertion (ECO:0005547)
References: PMID 32820719, PMID 36261522